Curated chemical-gene interactions, Comparative Toxicogenomics Database (part 5 of 10)
Organism: Homo sapiens

- [the compound co-treated with 4-(5-benzo(1,3)dioxol-5-yl-4-pyridin-2-yl-1H-imidazol-2-yl)benzamide co-treated with FGF2 protein] results in decreased expression of LIN28A protein (PMID 37664457)
- [the compound co-treated with 4-(5-benzo(1,3)dioxol-5-yl-4-pyridin-2-yl-1H-imidazol-2-yl)benzamide co-treated with FGF2 protein] results in decreased expression of LMNA protein (PMID 37664457)
- [the compound co-treated with 4-(5-benzo(1,3)dioxol-5-yl-4-pyridin-2-yl-1H-imidazol-2-yl)benzamide co-treated with FGF2 protein] results in decreased expression of LONP1 protein (PMID 37664457)
- [the compound co-treated with 4-(5-benzo(1,3)dioxol-5-yl-4-pyridin-2-yl-1H-imidazol-2-yl)benzamide co-treated with FGF2 protein] results in decreased expression of LPCAT1 protein (PMID 37664457)
- [the compound co-treated with 4-(5-benzo(1,3)dioxol-5-yl-4-pyridin-2-yl-1H-imidazol-2-yl)benzamide co-treated with FGF2 protein] results in decreased expression of LRPAP1 protein (PMID 37664457)
- [the compound co-treated with 4-(5-benzo(1,3)dioxol-5-yl-4-pyridin-2-yl-1H-imidazol-2-yl)benzamide co-treated with FGF2 protein] results in decreased expression of LRPPRC protein (PMID 37664457)
- [the compound co-treated with 4-(5-benzo(1,3)dioxol-5-yl-4-pyridin-2-yl-1H-imidazol-2-yl)benzamide co-treated with FGF2 protein] results in decreased expression of LRRC59 protein (PMID 37664457)
- [the compound co-treated with 4-(5-benzo(1,3)dioxol-5-yl-4-pyridin-2-yl-1H-imidazol-2-yl)benzamide co-treated with FGF2 protein] results in decreased expression of LRRFIP1 protein (PMID 37664457)
- [the compound co-treated with 4-(5-benzo(1,3)dioxol-5-yl-4-pyridin-2-yl-1H-imidazol-2-yl)benzamide co-treated with FGF2 protein] results in decreased expression of LSR protein (PMID 37664457)
- [the compound co-treated with 4-(5-benzo(1,3)dioxol-5-yl-4-pyridin-2-yl-1H-imidazol-2-yl)benzamide co-treated with FGF2 protein] results in decreased expression of LTA4H protein (PMID 37664457)
- [the compound co-treated with 4-(5-benzo(1,3)dioxol-5-yl-4-pyridin-2-yl-1H-imidazol-2-yl)benzamide co-treated with FGF2 protein] results in decreased expression of LYAR protein (PMID 37664457)
- [the compound co-treated with 4-(5-benzo(1,3)dioxol-5-yl-4-pyridin-2-yl-1H-imidazol-2-yl)benzamide co-treated with FGF2 protein] results in decreased expression of MAN2A1 protein (PMID 37664457)
- [the compound co-treated with 4-(5-benzo(1,3)dioxol-5-yl-4-pyridin-2-yl-1H-imidazol-2-yl)benzamide co-treated with FGF2 protein] results in decreased expression of MANF protein (PMID 37664457)
- [the compound co-treated with 4-(5-benzo(1,3)dioxol-5-yl-4-pyridin-2-yl-1H-imidazol-2-yl)benzamide co-treated with FGF2 protein] results in decreased expression of MAP4 protein (PMID 37664457)
- [the compound co-treated with 4-(5-benzo(1,3)dioxol-5-yl-4-pyridin-2-yl-1H-imidazol-2-yl)benzamide co-treated with FGF2 protein] results in decreased expression of MARS1 protein (PMID 37664457)
- [the compound co-treated with 4-(5-benzo(1,3)dioxol-5-yl-4-pyridin-2-yl-1H-imidazol-2-yl)benzamide co-treated with FGF2 protein] results in decreased expression of MCM3 protein (PMID 37664457)
- [the compound co-treated with 4-(5-benzo(1,3)dioxol-5-yl-4-pyridin-2-yl-1H-imidazol-2-yl)benzamide co-treated with FGF2 protein] results in decreased expression of MCU protein (PMID 37664457)
- [the compound co-treated with 4-(5-benzo(1,3)dioxol-5-yl-4-pyridin-2-yl-1H-imidazol-2-yl)benzamide co-treated with FGF2 protein] results in decreased expression of MDH2 protein (PMID 37664457)
- [the compound co-treated with 4-(5-benzo(1,3)dioxol-5-yl-4-pyridin-2-yl-1H-imidazol-2-yl)benzamide co-treated with FGF2 protein] results in decreased expression of MDN1 protein (PMID 37664457)
- [the compound co-treated with 4-(5-benzo(1,3)dioxol-5-yl-4-pyridin-2-yl-1H-imidazol-2-yl)benzamide co-treated with FGF2 protein] results in decreased expression of METAP1 protein (PMID 37664457)
- [the compound co-treated with 4-(5-benzo(1,3)dioxol-5-yl-4-pyridin-2-yl-1H-imidazol-2-yl)benzamide co-treated with FGF2 protein] results in decreased expression of METAP2 protein (PMID 37664457)
- [the compound co-treated with 4-(5-benzo(1,3)dioxol-5-yl-4-pyridin-2-yl-1H-imidazol-2-yl)benzamide co-treated with FGF2 protein] results in decreased expression of MFGE8 protein (PMID 37664457)
- [the compound co-treated with 4-(5-benzo(1,3)dioxol-5-yl-4-pyridin-2-yl-1H-imidazol-2-yl)benzamide co-treated with FGF2 protein] results in decreased expression of MGST1 protein (PMID 37664457)
- [the compound co-treated with 4-(5-benzo(1,3)dioxol-5-yl-4-pyridin-2-yl-1H-imidazol-2-yl)benzamide co-treated with FGF2 protein] results in decreased expression of MIA3 protein (PMID 37664457)
- [the compound co-treated with 4-(5-benzo(1,3)dioxol-5-yl-4-pyridin-2-yl-1H-imidazol-2-yl)benzamide co-treated with FGF2 protein] results in decreased expression of MIX23 protein (PMID 37664457)
- [the compound co-treated with 4-(5-benzo(1,3)dioxol-5-yl-4-pyridin-2-yl-1H-imidazol-2-yl)benzamide co-treated with FGF2 protein] results in decreased expression of MOV10 protein (PMID 37664457)
- [the compound co-treated with 4-(5-benzo(1,3)dioxol-5-yl-4-pyridin-2-yl-1H-imidazol-2-yl)benzamide co-treated with FGF2 protein] results in decreased expression of MRPL11 protein (PMID 37664457)
- [the compound co-treated with 4-(5-benzo(1,3)dioxol-5-yl-4-pyridin-2-yl-1H-imidazol-2-yl)benzamide co-treated with FGF2 protein] results in decreased expression of MRPL12 protein (PMID 37664457)
- [the compound co-treated with 4-(5-benzo(1,3)dioxol-5-yl-4-pyridin-2-yl-1H-imidazol-2-yl)benzamide co-treated with FGF2 protein] results in decreased expression of MRPL19 protein (PMID 37664457)
- [the compound co-treated with 4-(5-benzo(1,3)dioxol-5-yl-4-pyridin-2-yl-1H-imidazol-2-yl)benzamide co-treated with FGF2 protein] results in decreased expression of MRPL37 protein (PMID 37664457)
- [the compound co-treated with 4-(5-benzo(1,3)dioxol-5-yl-4-pyridin-2-yl-1H-imidazol-2-yl)benzamide co-treated with FGF2 protein] results in decreased expression of MRPL39 protein (PMID 37664457)
- [the compound co-treated with 4-(5-benzo(1,3)dioxol-5-yl-4-pyridin-2-yl-1H-imidazol-2-yl)benzamide co-treated with FGF2 protein] results in decreased expression of MRPL44 protein (PMID 37664457)
- [the compound co-treated with 4-(5-benzo(1,3)dioxol-5-yl-4-pyridin-2-yl-1H-imidazol-2-yl)benzamide co-treated with FGF2 protein] results in decreased expression of MRPL49 protein (PMID 37664457)
- [the compound co-treated with 4-(5-benzo(1,3)dioxol-5-yl-4-pyridin-2-yl-1H-imidazol-2-yl)benzamide co-treated with FGF2 protein] results in decreased expression of MRPS17 protein (PMID 37664457)
- [the compound co-treated with 4-(5-benzo(1,3)dioxol-5-yl-4-pyridin-2-yl-1H-imidazol-2-yl)benzamide co-treated with FGF2 protein] results in decreased expression of MRPS18B protein (PMID 37664457)
- [the compound co-treated with 4-(5-benzo(1,3)dioxol-5-yl-4-pyridin-2-yl-1H-imidazol-2-yl)benzamide co-treated with FGF2 protein] results in decreased expression of MRPS27 protein (PMID 37664457)
- [the compound co-treated with 4-(5-benzo(1,3)dioxol-5-yl-4-pyridin-2-yl-1H-imidazol-2-yl)benzamide co-treated with FGF2 protein] results in decreased expression of MRPS28 protein (PMID 37664457)
- [the compound co-treated with 4-(5-benzo(1,3)dioxol-5-yl-4-pyridin-2-yl-1H-imidazol-2-yl)benzamide co-treated with FGF2 protein] results in decreased expression of MRPS7 protein (PMID 37664457)
- [the compound co-treated with 4-(5-benzo(1,3)dioxol-5-yl-4-pyridin-2-yl-1H-imidazol-2-yl)benzamide co-treated with FGF2 protein] results in decreased expression of MRTO4 protein (PMID 37664457)
- [the compound co-treated with 4-(5-benzo(1,3)dioxol-5-yl-4-pyridin-2-yl-1H-imidazol-2-yl)benzamide co-treated with FGF2 protein] results in decreased expression of MSN protein (PMID 37664457)
- [the compound co-treated with 4-(5-benzo(1,3)dioxol-5-yl-4-pyridin-2-yl-1H-imidazol-2-yl)benzamide co-treated with FGF2 protein] results in decreased expression of MTA3 protein (PMID 37664457)
- [the compound co-treated with 4-(5-benzo(1,3)dioxol-5-yl-4-pyridin-2-yl-1H-imidazol-2-yl)benzamide co-treated with FGF2 protein] results in decreased expression of MTAP protein (PMID 37664457)
- [the compound co-treated with 4-(5-benzo(1,3)dioxol-5-yl-4-pyridin-2-yl-1H-imidazol-2-yl)benzamide co-treated with FGF2 protein] results in decreased expression of MTHFD1L protein (PMID 37664457)
- [the compound co-treated with 4-(5-benzo(1,3)dioxol-5-yl-4-pyridin-2-yl-1H-imidazol-2-yl)benzamide co-treated with FGF2 protein] results in decreased expression of MTHFD1 protein (PMID 37664457)
- [the compound co-treated with 4-(5-benzo(1,3)dioxol-5-yl-4-pyridin-2-yl-1H-imidazol-2-yl)benzamide co-treated with FGF2 protein] results in decreased expression of MTHFD2 protein (PMID 37664457)
- [the compound co-treated with 4-(5-benzo(1,3)dioxol-5-yl-4-pyridin-2-yl-1H-imidazol-2-yl)benzamide co-treated with FGF2 protein] results in decreased expression of MTREX protein (PMID 37664457)
- [the compound co-treated with 4-(5-benzo(1,3)dioxol-5-yl-4-pyridin-2-yl-1H-imidazol-2-yl)benzamide co-treated with FGF2 protein] results in decreased expression of MYADM protein (PMID 37664457)
- [the compound co-treated with 4-(5-benzo(1,3)dioxol-5-yl-4-pyridin-2-yl-1H-imidazol-2-yl)benzamide co-treated with FGF2 protein] results in decreased expression of MYBBP1A protein (PMID 37664457)
- [the compound co-treated with 4-(5-benzo(1,3)dioxol-5-yl-4-pyridin-2-yl-1H-imidazol-2-yl)benzamide co-treated with FGF2 protein] results in decreased expression of MYCBP protein (PMID 37664457)
- [the compound co-treated with 4-(5-benzo(1,3)dioxol-5-yl-4-pyridin-2-yl-1H-imidazol-2-yl)benzamide co-treated with FGF2 protein] results in decreased expression of MYG1 protein (PMID 37664457)
- [the compound co-treated with 4-(5-benzo(1,3)dioxol-5-yl-4-pyridin-2-yl-1H-imidazol-2-yl)benzamide co-treated with FGF2 protein] results in decreased expression of MYL6 protein (PMID 37664457)
- [the compound co-treated with 4-(5-benzo(1,3)dioxol-5-yl-4-pyridin-2-yl-1H-imidazol-2-yl)benzamide co-treated with FGF2 protein] results in decreased expression of MYL9 protein (PMID 37664457)
- [the compound co-treated with 4-(5-benzo(1,3)dioxol-5-yl-4-pyridin-2-yl-1H-imidazol-2-yl)benzamide co-treated with FGF2 protein] results in decreased expression of NAA15 protein (PMID 37664457)
- [the compound co-treated with 4-(5-benzo(1,3)dioxol-5-yl-4-pyridin-2-yl-1H-imidazol-2-yl)benzamide co-treated with FGF2 protein] results in decreased expression of NARS1 protein (PMID 37664457)
- [the compound co-treated with 4-(5-benzo(1,3)dioxol-5-yl-4-pyridin-2-yl-1H-imidazol-2-yl)benzamide co-treated with FGF2 protein] results in decreased expression of NASP protein (PMID 37664457)
- [the compound co-treated with 4-(5-benzo(1,3)dioxol-5-yl-4-pyridin-2-yl-1H-imidazol-2-yl)benzamide co-treated with FGF2 protein] results in decreased expression of NAT10 protein (PMID 37664457)
- [the compound co-treated with 4-(5-benzo(1,3)dioxol-5-yl-4-pyridin-2-yl-1H-imidazol-2-yl)benzamide co-treated with FGF2 protein] results in decreased expression of NCLN protein (PMID 37664457)
- [the compound co-treated with 4-(5-benzo(1,3)dioxol-5-yl-4-pyridin-2-yl-1H-imidazol-2-yl)benzamide co-treated with FGF2 protein] results in decreased expression of NCL protein (PMID 37664457)
- [the compound co-treated with 4-(5-benzo(1,3)dioxol-5-yl-4-pyridin-2-yl-1H-imidazol-2-yl)benzamide co-treated with FGF2 protein] results in decreased expression of NDUFAB1 protein (PMID 37664457)
- [the compound co-treated with 4-(5-benzo(1,3)dioxol-5-yl-4-pyridin-2-yl-1H-imidazol-2-yl)benzamide co-treated with FGF2 protein] results in decreased expression of NDUFAF2 protein (PMID 37664457)
- [the compound co-treated with 4-(5-benzo(1,3)dioxol-5-yl-4-pyridin-2-yl-1H-imidazol-2-yl)benzamide co-treated with FGF2 protein] results in decreased expression of NGDN protein (PMID 37664457)
- [the compound co-treated with 4-(5-benzo(1,3)dioxol-5-yl-4-pyridin-2-yl-1H-imidazol-2-yl)benzamide co-treated with FGF2 protein] results in decreased expression of NHERF1 protein (PMID 37664457)
- [the compound co-treated with 4-(5-benzo(1,3)dioxol-5-yl-4-pyridin-2-yl-1H-imidazol-2-yl)benzamide co-treated with FGF2 protein] results in decreased expression of NHP2 protein (PMID 37664457)
- [the compound co-treated with 4-(5-benzo(1,3)dioxol-5-yl-4-pyridin-2-yl-1H-imidazol-2-yl)benzamide co-treated with FGF2 protein] results in decreased expression of NIFK protein (PMID 37664457)
- [the compound co-treated with 4-(5-benzo(1,3)dioxol-5-yl-4-pyridin-2-yl-1H-imidazol-2-yl)benzamide co-treated with FGF2 protein] results in decreased expression of NLE1 protein (PMID 37664457)
- [the compound co-treated with 4-(5-benzo(1,3)dioxol-5-yl-4-pyridin-2-yl-1H-imidazol-2-yl)benzamide co-treated with FGF2 protein] results in decreased expression of NLN protein (PMID 37664457)
- [the compound co-treated with 4-(5-benzo(1,3)dioxol-5-yl-4-pyridin-2-yl-1H-imidazol-2-yl)benzamide co-treated with FGF2 protein] results in decreased expression of NME1 protein (PMID 37664457)
- [the compound co-treated with 4-(5-benzo(1,3)dioxol-5-yl-4-pyridin-2-yl-1H-imidazol-2-yl)benzamide co-treated with FGF2 protein] results in decreased expression of NOC2L protein (PMID 37664457)
- [the compound co-treated with 4-(5-benzo(1,3)dioxol-5-yl-4-pyridin-2-yl-1H-imidazol-2-yl)benzamide co-treated with FGF2 protein] results in decreased expression of NOL11 protein (PMID 37664457)
- [the compound co-treated with 4-(5-benzo(1,3)dioxol-5-yl-4-pyridin-2-yl-1H-imidazol-2-yl)benzamide co-treated with FGF2 protein] results in decreased expression of NOL6 protein (PMID 37664457)
- [the compound co-treated with 4-(5-benzo(1,3)dioxol-5-yl-4-pyridin-2-yl-1H-imidazol-2-yl)benzamide co-treated with FGF2 protein] results in decreased expression of NOLC1 protein (PMID 37664457)
- [the compound co-treated with 4-(5-benzo(1,3)dioxol-5-yl-4-pyridin-2-yl-1H-imidazol-2-yl)benzamide co-treated with FGF2 protein] results in decreased expression of NOMO1 protein (PMID 37664457)
- [the compound co-treated with 4-(5-benzo(1,3)dioxol-5-yl-4-pyridin-2-yl-1H-imidazol-2-yl)benzamide co-treated with FGF2 protein] results in decreased expression of NOP16 protein (PMID 37664457)
- [the compound co-treated with 4-(5-benzo(1,3)dioxol-5-yl-4-pyridin-2-yl-1H-imidazol-2-yl)benzamide co-treated with FGF2 protein] results in decreased expression of NOP2 protein (PMID 37664457)
- [the compound co-treated with 4-(5-benzo(1,3)dioxol-5-yl-4-pyridin-2-yl-1H-imidazol-2-yl)benzamide co-treated with FGF2 protein] results in decreased expression of NOP56 protein (PMID 37664457)
- [the compound co-treated with 4-(5-benzo(1,3)dioxol-5-yl-4-pyridin-2-yl-1H-imidazol-2-yl)benzamide co-treated with FGF2 protein] results in decreased expression of NOP58 protein (PMID 37664457)
- [the compound co-treated with 4-(5-benzo(1,3)dioxol-5-yl-4-pyridin-2-yl-1H-imidazol-2-yl)benzamide co-treated with FGF2 protein] results in decreased expression of NOSIP protein (PMID 37664457)
- [the compound co-treated with 4-(5-benzo(1,3)dioxol-5-yl-4-pyridin-2-yl-1H-imidazol-2-yl)benzamide co-treated with FGF2 protein] results in decreased expression of NPM1 protein (PMID 37664457)
- [the compound co-treated with 4-(5-benzo(1,3)dioxol-5-yl-4-pyridin-2-yl-1H-imidazol-2-yl)benzamide co-treated with FGF2 protein] results in decreased expression of NPM3 protein (PMID 37664457)
- [the compound co-treated with 4-(5-benzo(1,3)dioxol-5-yl-4-pyridin-2-yl-1H-imidazol-2-yl)benzamide co-treated with FGF2 protein] results in decreased expression of NPTN protein (PMID 37664457)
- [the compound co-treated with 4-(5-benzo(1,3)dioxol-5-yl-4-pyridin-2-yl-1H-imidazol-2-yl)benzamide co-treated with FGF2 protein] results in decreased expression of NRDC protein (PMID 37664457)
- [the compound co-treated with 4-(5-benzo(1,3)dioxol-5-yl-4-pyridin-2-yl-1H-imidazol-2-yl)benzamide co-treated with FGF2 protein] results in decreased expression of NSUN2 protein (PMID 37664457)
- [the compound co-treated with 4-(5-benzo(1,3)dioxol-5-yl-4-pyridin-2-yl-1H-imidazol-2-yl)benzamide co-treated with FGF2 protein] results in decreased expression of NT5DC1 protein (PMID 37664457)
- [the compound co-treated with 4-(5-benzo(1,3)dioxol-5-yl-4-pyridin-2-yl-1H-imidazol-2-yl)benzamide co-treated with FGF2 protein] results in decreased expression of NTMT1 protein (PMID 37664457)
- [the compound co-treated with 4-(5-benzo(1,3)dioxol-5-yl-4-pyridin-2-yl-1H-imidazol-2-yl)benzamide co-treated with FGF2 protein] results in decreased expression of NUDCD1 protein (PMID 37664457)
- [the compound co-treated with 4-(5-benzo(1,3)dioxol-5-yl-4-pyridin-2-yl-1H-imidazol-2-yl)benzamide co-treated with FGF2 protein] results in decreased expression of NUDC protein (PMID 37664457)
- [the compound co-treated with 4-(5-benzo(1,3)dioxol-5-yl-4-pyridin-2-yl-1H-imidazol-2-yl)benzamide co-treated with FGF2 protein] results in decreased expression of NUFIP2 protein (PMID 37664457)
- [the compound co-treated with 4-(5-benzo(1,3)dioxol-5-yl-4-pyridin-2-yl-1H-imidazol-2-yl)benzamide co-treated with FGF2 protein] results in decreased expression of NUP153 protein (PMID 37664457)
- [the compound co-treated with 4-(5-benzo(1,3)dioxol-5-yl-4-pyridin-2-yl-1H-imidazol-2-yl)benzamide co-treated with FGF2 protein] results in decreased expression of NUP155 protein (PMID 37664457)
- [the compound co-treated with 4-(5-benzo(1,3)dioxol-5-yl-4-pyridin-2-yl-1H-imidazol-2-yl)benzamide co-treated with FGF2 protein] results in decreased expression of NUP160 protein (PMID 37664457)
- [the compound co-treated with 4-(5-benzo(1,3)dioxol-5-yl-4-pyridin-2-yl-1H-imidazol-2-yl)benzamide co-treated with FGF2 protein] results in decreased expression of NUP35 protein (PMID 37664457)
- [the compound co-treated with 4-(5-benzo(1,3)dioxol-5-yl-4-pyridin-2-yl-1H-imidazol-2-yl)benzamide co-treated with FGF2 protein] results in decreased expression of NUP62 protein (PMID 37664457)
- [the compound co-treated with 4-(5-benzo(1,3)dioxol-5-yl-4-pyridin-2-yl-1H-imidazol-2-yl)benzamide co-treated with FGF2 protein] results in decreased expression of NUP93 protein (PMID 37664457)
- [the compound co-treated with 4-(5-benzo(1,3)dioxol-5-yl-4-pyridin-2-yl-1H-imidazol-2-yl)benzamide co-treated with FGF2 protein] results in decreased expression of OAT protein (PMID 37664457)
- [the compound co-treated with 4-(5-benzo(1,3)dioxol-5-yl-4-pyridin-2-yl-1H-imidazol-2-yl)benzamide co-treated with FGF2 protein] results in decreased expression of OCIAD1 protein (PMID 37664457)
- [the compound co-treated with 4-(5-benzo(1,3)dioxol-5-yl-4-pyridin-2-yl-1H-imidazol-2-yl)benzamide co-treated with FGF2 protein] results in decreased expression of OPA1 protein (PMID 37664457)
- [the compound co-treated with 4-(5-benzo(1,3)dioxol-5-yl-4-pyridin-2-yl-1H-imidazol-2-yl)benzamide co-treated with FGF2 protein] results in decreased expression of P3H1 protein (PMID 37664457)
- [the compound co-treated with 4-(5-benzo(1,3)dioxol-5-yl-4-pyridin-2-yl-1H-imidazol-2-yl)benzamide co-treated with FGF2 protein] results in decreased expression of PAK1 protein (PMID 37664457)
- [the compound co-treated with 4-(5-benzo(1,3)dioxol-5-yl-4-pyridin-2-yl-1H-imidazol-2-yl)benzamide co-treated with FGF2 protein] results in decreased expression of PAWR protein (PMID 37664457)
- [the compound co-treated with 4-(5-benzo(1,3)dioxol-5-yl-4-pyridin-2-yl-1H-imidazol-2-yl)benzamide co-treated with FGF2 protein] results in decreased expression of PDCD11 protein (PMID 37664457)
- [the compound co-treated with 4-(5-benzo(1,3)dioxol-5-yl-4-pyridin-2-yl-1H-imidazol-2-yl)benzamide co-treated with FGF2 protein] results in decreased expression of PDCL3 protein (PMID 37664457)
- [the compound co-treated with 4-(5-benzo(1,3)dioxol-5-yl-4-pyridin-2-yl-1H-imidazol-2-yl)benzamide co-treated with FGF2 protein] results in decreased expression of PDIA4 protein (PMID 37664457)
- [the compound co-treated with 4-(5-benzo(1,3)dioxol-5-yl-4-pyridin-2-yl-1H-imidazol-2-yl)benzamide co-treated with FGF2 protein] results in decreased expression of PDLIM1 protein (PMID 37664457)
- [the compound co-treated with 4-(5-benzo(1,3)dioxol-5-yl-4-pyridin-2-yl-1H-imidazol-2-yl)benzamide co-treated with FGF2 protein] results in decreased expression of PDPR protein (PMID 37664457)
- [the compound co-treated with 4-(5-benzo(1,3)dioxol-5-yl-4-pyridin-2-yl-1H-imidazol-2-yl)benzamide co-treated with FGF2 protein] results in decreased expression of PELP1 protein (PMID 37664457)
- [the compound co-treated with 4-(5-benzo(1,3)dioxol-5-yl-4-pyridin-2-yl-1H-imidazol-2-yl)benzamide co-treated with FGF2 protein] results in decreased expression of PEPD protein (PMID 37664457)
- [the compound co-treated with 4-(5-benzo(1,3)dioxol-5-yl-4-pyridin-2-yl-1H-imidazol-2-yl)benzamide co-treated with FGF2 protein] results in decreased expression of PES1 protein (PMID 37664457)
- [the compound co-treated with 4-(5-benzo(1,3)dioxol-5-yl-4-pyridin-2-yl-1H-imidazol-2-yl)benzamide co-treated with FGF2 protein] results in decreased expression of PFAS protein (PMID 37664457)
- [the compound co-treated with 4-(5-benzo(1,3)dioxol-5-yl-4-pyridin-2-yl-1H-imidazol-2-yl)benzamide co-treated with FGF2 protein] results in decreased expression of PFKP protein (PMID 37664457)
- [the compound co-treated with 4-(5-benzo(1,3)dioxol-5-yl-4-pyridin-2-yl-1H-imidazol-2-yl)benzamide co-treated with FGF2 protein] results in decreased expression of PGAM5 protein (PMID 37664457)
- [the compound co-treated with 4-(5-benzo(1,3)dioxol-5-yl-4-pyridin-2-yl-1H-imidazol-2-yl)benzamide co-treated with FGF2 protein] results in decreased expression of PGM2L1 protein (PMID 37664457)
- [the compound co-treated with 4-(5-benzo(1,3)dioxol-5-yl-4-pyridin-2-yl-1H-imidazol-2-yl)benzamide co-treated with FGF2 protein] results in decreased expression of PHAX protein (PMID 37664457)
- [the compound co-treated with 4-(5-benzo(1,3)dioxol-5-yl-4-pyridin-2-yl-1H-imidazol-2-yl)benzamide co-treated with FGF2 protein] results in decreased expression of PHGDH protein (PMID 37664457)
- [the compound co-treated with 4-(5-benzo(1,3)dioxol-5-yl-4-pyridin-2-yl-1H-imidazol-2-yl)benzamide co-treated with FGF2 protein] results in decreased expression of PKP2 protein (PMID 37664457)
- [the compound co-treated with 4-(5-benzo(1,3)dioxol-5-yl-4-pyridin-2-yl-1H-imidazol-2-yl)benzamide co-treated with FGF2 protein] results in decreased expression of PLCB3 protein (PMID 37664457)
- [the compound co-treated with 4-(5-benzo(1,3)dioxol-5-yl-4-pyridin-2-yl-1H-imidazol-2-yl)benzamide co-treated with FGF2 protein] results in decreased expression of PLK1 protein (PMID 37664457)
- [the compound co-treated with 4-(5-benzo(1,3)dioxol-5-yl-4-pyridin-2-yl-1H-imidazol-2-yl)benzamide co-treated with FGF2 protein] results in decreased expression of PMPCB protein (PMID 37664457)
- [the compound co-treated with 4-(5-benzo(1,3)dioxol-5-yl-4-pyridin-2-yl-1H-imidazol-2-yl)benzamide co-treated with FGF2 protein] results in decreased expression of PNP protein (PMID 37664457)
- [the compound co-treated with 4-(5-benzo(1,3)dioxol-5-yl-4-pyridin-2-yl-1H-imidazol-2-yl)benzamide co-treated with FGF2 protein] results in decreased expression of PNPT1 protein (PMID 37664457)
- [the compound co-treated with 4-(5-benzo(1,3)dioxol-5-yl-4-pyridin-2-yl-1H-imidazol-2-yl)benzamide co-treated with FGF2 protein] results in decreased expression of PODXL protein (PMID 37664457)
- [the compound co-treated with 4-(5-benzo(1,3)dioxol-5-yl-4-pyridin-2-yl-1H-imidazol-2-yl)benzamide co-treated with FGF2 protein] results in decreased expression of POLDIP2 protein (PMID 37664457)
- [the compound co-treated with 4-(5-benzo(1,3)dioxol-5-yl-4-pyridin-2-yl-1H-imidazol-2-yl)benzamide co-treated with FGF2 protein] results in decreased expression of POLDIP3 protein (PMID 37664457)
- [the compound co-treated with 4-(5-benzo(1,3)dioxol-5-yl-4-pyridin-2-yl-1H-imidazol-2-yl)benzamide co-treated with FGF2 protein] results in decreased expression of POLR1C protein (PMID 37664457)
- [the compound co-treated with 4-(5-benzo(1,3)dioxol-5-yl-4-pyridin-2-yl-1H-imidazol-2-yl)benzamide co-treated with FGF2 protein] results in decreased expression of POLR2H protein (PMID 37664457)
- [the compound co-treated with 4-(5-benzo(1,3)dioxol-5-yl-4-pyridin-2-yl-1H-imidazol-2-yl)benzamide co-treated with FGF2 protein] results in decreased expression of POU5F1 mRNA (PMID 37664457)
- [the compound co-treated with 4-(5-benzo(1,3)dioxol-5-yl-4-pyridin-2-yl-1H-imidazol-2-yl)benzamide co-treated with FGF2 protein] results in decreased expression of PPIB protein (PMID 37664457)
- [the compound co-treated with 4-(5-benzo(1,3)dioxol-5-yl-4-pyridin-2-yl-1H-imidazol-2-yl)benzamide co-treated with FGF2 protein] results in decreased expression of PPM1B protein (PMID 37664457)
- [the compound co-treated with 4-(5-benzo(1,3)dioxol-5-yl-4-pyridin-2-yl-1H-imidazol-2-yl)benzamide co-treated with FGF2 protein] results in decreased expression of PPM1G protein (PMID 37664457)
- [the compound co-treated with 4-(5-benzo(1,3)dioxol-5-yl-4-pyridin-2-yl-1H-imidazol-2-yl)benzamide co-treated with FGF2 protein] results in decreased expression of PPP1CC protein (PMID 37664457)
- [the compound co-treated with 4-(5-benzo(1,3)dioxol-5-yl-4-pyridin-2-yl-1H-imidazol-2-yl)benzamide co-treated with FGF2 protein] results in decreased expression of PPT1 protein (PMID 37664457)
- [the compound co-treated with 4-(5-benzo(1,3)dioxol-5-yl-4-pyridin-2-yl-1H-imidazol-2-yl)benzamide co-treated with FGF2 protein] results in decreased expression of PRDX1 protein (PMID 37664457)
- [the compound co-treated with 4-(5-benzo(1,3)dioxol-5-yl-4-pyridin-2-yl-1H-imidazol-2-yl)benzamide co-treated with FGF2 protein] results in decreased expression of PRIM2 protein (PMID 37664457)
- [the compound co-treated with 4-(5-benzo(1,3)dioxol-5-yl-4-pyridin-2-yl-1H-imidazol-2-yl)benzamide co-treated with FGF2 protein] results in decreased expression of PRRC2C protein (PMID 37664457)
- [the compound co-treated with 4-(5-benzo(1,3)dioxol-5-yl-4-pyridin-2-yl-1H-imidazol-2-yl)benzamide co-treated with FGF2 protein] results in decreased expression of PSIP1 protein (PMID 37664457)
- [the compound co-treated with 4-(5-benzo(1,3)dioxol-5-yl-4-pyridin-2-yl-1H-imidazol-2-yl)benzamide co-treated with FGF2 protein] results in decreased expression of PSMD5 protein (PMID 37664457)
- [the compound co-treated with 4-(5-benzo(1,3)dioxol-5-yl-4-pyridin-2-yl-1H-imidazol-2-yl)benzamide co-treated with FGF2 protein] results in decreased expression of PSME3 protein (PMID 37664457)
- [the compound co-treated with 4-(5-benzo(1,3)dioxol-5-yl-4-pyridin-2-yl-1H-imidazol-2-yl)benzamide co-treated with FGF2 protein] results in decreased expression of PSPH protein (PMID 37664457)
- [the compound co-treated with 4-(5-benzo(1,3)dioxol-5-yl-4-pyridin-2-yl-1H-imidazol-2-yl)benzamide co-treated with FGF2 protein] results in decreased expression of PTBP1 protein (PMID 37664457)
- [the compound co-treated with 4-(5-benzo(1,3)dioxol-5-yl-4-pyridin-2-yl-1H-imidazol-2-yl)benzamide co-treated with FGF2 protein] results in decreased expression of PTCD3 protein (PMID 37664457)
- [the compound co-treated with 4-(5-benzo(1,3)dioxol-5-yl-4-pyridin-2-yl-1H-imidazol-2-yl)benzamide co-treated with FGF2 protein] results in decreased expression of PTMA protein (PMID 37664457)
- [the compound co-treated with 4-(5-benzo(1,3)dioxol-5-yl-4-pyridin-2-yl-1H-imidazol-2-yl)benzamide co-treated with FGF2 protein] results in decreased expression of PUS7 protein (PMID 37664457)
- [the compound co-treated with 4-(5-benzo(1,3)dioxol-5-yl-4-pyridin-2-yl-1H-imidazol-2-yl)benzamide co-treated with FGF2 protein] results in decreased expression of PWP2 protein (PMID 37664457)
- [the compound co-treated with 4-(5-benzo(1,3)dioxol-5-yl-4-pyridin-2-yl-1H-imidazol-2-yl)benzamide co-treated with FGF2 protein] results in decreased expression of PXN protein (PMID 37664457)
- [the compound co-treated with 4-(5-benzo(1,3)dioxol-5-yl-4-pyridin-2-yl-1H-imidazol-2-yl)benzamide co-treated with FGF2 protein] results in decreased expression of PYCR1 protein (PMID 37664457)

Compound: LDN 193189 (MeSH C554430)
